Organism: Homo sapiens
Category: Drug Action

## Summary
Tivozanib, marketed as FOTIVDA, is a kinase inhibitor primarily used to treat renal cell carcinoma (RCC) in adult patients who have not responded to previous systemic therapies or have experienced relapsed disease. RCC is a relatively common cancer that predominantly affects adults between the ages of 65 to 74. Tivozanib offers hope as a therapeutic option for individuals with advanced RCC who have not had success with other treatments. It is approved in the United States for those who have undergone two or more systemic therapies for RCC. In the UK and some other countries, it is indicated as the first-line therapy for adults with advanced RCC who have not previously received VEGFR and mTOR pathway inhibitors after their disease has progressed following one prior treatment with cytokine therapy. Tivozanib works by inhibiting growth factor receptors, specifically targeting renal cell carcinoma. In preclinical studies using mice and rats, tivozanib demonstrated its ability to inhibit tumor angiogenesis, slow tumor growth, and reduce vascular permeability. However, it's important to note that tivozanib can often lead to hypertension, which must be managed before initiating therapy. Additionally, while a cardiac QT segment prolongation was reported in a tivozanib cardiac safety study, these reactions were not deemed clinically serious. Furthermore, clinical studies have shown a decrease in serum soluble VEGFR2 (sVEGFR2) levels over time with tivozanib exposure, and sVEGFR2 can serve as a pharmacodynamic marker of VEGFR inhibition.

## Proteins
Antithrombin-III (SERPINC1, P01008); Coagulation factor X (F10, P00742); Prothrombin (F2, P00734); Fibrinogen alpha chain (FGA, P02671); Fibrinogen beta chain (FGB, P02675); Fibrinogen gamma chain (FGG, P02679)

## Compounds and other labels in the diagram
Calcium; Inhibition

## References
PMID 29126136, PMID 6688357, PMID 2990550, PMID 14702039, PMID 6298709, PMID 6572945, PMID 8476848, PMID 1902434, PMID 3768336

Pathway: Tivozanib Action Pathway (SMP0126910, PW128525)